cGMP signaling pathway
cGMP Signaling in the Cardiovascular System—The Role of Compartmentation and Its Live Cell Imaging. Nadja I. Bork, et al. Int J Mol Sci. 2018 Mar;19(3):801. PMC5877662, F3

cGMP compartmentation in ECs. These cells also contain pGC and a sGC-associated cGMP pools. Both PDE2 and PDE3 are known to be involved in their regulation. The effect of cGMP signaling pathway is highly dependent on intracellular cGMP concentrations. sGC, PKG and PKA can be also localized to endothelial caveolae to regulate endothelial barrier function. Black arrows indicate enzymatic activity.

Candidate Homo sapiens genes, from OCR of the figure and alias matching: NPS, GC, PGC
